Organism: Homo sapiens

Regulation collected from pathway and interaction resources:
TOB1 (Protein Tob1) inhibits [this complex] [SIGNOR; PMID 18377426]
TOB2 (Protein Tob2) inhibits [this complex] [SIGNOR; PMID 18377426]

Intercellular roles and location: intracellular

Target: CNOT1+CNOT10+CNOT11+CNOT2+CNOT3+CNOT4+CNOT6+CNOT6L+CNOT7+CNOT8+CNOT9+TNKS1BP1
Identifier: complex of A5YKK6_O75175_O95628_Q92600_Q96LI5_Q9C0C2_Q9H9A5_Q9NZN8_Q9UFF9_Q9UIV1_Q9UKZ1_Q9ULM6